Pathway figure: Recent Progress in the Development of Novel Mycobacterium Cell Wall Inhibitor to Combat Drug-Resistant Tuberculosis
Paper: Recent Progress in the Development of Novel Mycobacterium Cell Wall Inhibitor to Combat Drug-Resistant Tuberculosis. Tafere Mulaw Belete. Microbiol Insights. 2022;15:11786361221099878. PMC9131376, F1
Candidate Homo sapiens genes, from OCR of the figure and alias matching: CAVIN4, WDTC1, ATP8A2, DECR1, XK, NLRP1, TRIM54, DAP, IAPP, DNPEP

Caption: Peptidoglycan synthesis pathway in M. tuberculosis.
